Pathway: tetrahydrofolate interconversion
Organism: Bordetella petrii (strain ATCC BAA-461 / DSM 12804 / CCUG 43448 / CIP 107267 / Se-1111R)

Class: One-carbon metabolism

Member: Bifunctional protein FolD, gene folD (Bpet3022), UniProt A9ISZ5, EC 1.5.1.5, 3.5.4.9
  (6R)-5,10-methylene-5,6,7,8-tetrahydrofolate + NADP(+) = (6R)-5,10-methenyltetrahydrofolate + NADPH [RHEA:22812]
  (6R)-5,10-methenyltetrahydrofolate + H2O = (6R)-10-formyltetrahydrofolate + H(+) [RHEA:23700]
  Evidence for the pathway: by sequence model
Member: Serine hydroxymethyltransferase, gene glyA (Bpet0614), UniProt A9I292, EC 2.1.2.1
  (6R)-5,10-methylene-5,6,7,8-tetrahydrofolate + glycine + H2O = (6S)-5,6,7,8-tetrahydrofolate + L-serine [RHEA:15481]
  Cofactors: pyridoxal 5'-phosphate
  Location: Cytoplasm
  Evidence for the pathway: by sequence model
